Reaction: 1,2-Diacyl-sn-glycerol(20:5(5Z,8Z,11Z,14Z,17Z)/16:1(9Z)) + H2O = 1-acylglycerol (20:5(5Z,8Z,11Z,14Z,17Z)) + (9Z)-hexadecenoate
Not balanced or not checked.
Compounds:
- 1,2-Diacyl-sn-glycerol(20:5(5Z,8Z,11Z,14Z,17Z)/16:1(9Z)) (MNXM1091564; biggM:12dgr205n31619Z)
- H2O (WATER; mnx:WATER), H2O, charge 0, SMILES [H]O[H]
- 1-acylglycerol (20:5(5Z,8Z,11Z,14Z,17Z)) (MNXM1093336; biggM:mag205n3)
- (9Z)-hexadecenoate (MNXM1107900; chebi:32372), C16H29O2, charge -1, SMILES CCCCCC/C=C\CCCCCCCC(=O)[O-]

The same reaction in each source database:
- BiGG: H+ + Hexadecenoate (n-C16:1) + 1-acylglycerol (20:5(5Z,8Z,11Z,14Z,17Z)) = H2O H2O + 1,2-Diacyl-sn-glycerol(20:5(5Z,8Z,11Z,14Z,17Z)/16:1(9Z))

Names: Diacylglycerol acylhydrolase (20:5(5Z,8Z,11Z,14Z,17Z)/16:1(9Z))

Source identifiers: BiGG DAGAH_EPA_HDE_c
MetaNetX MNXR155493
